Category: Acrosome;Mid piece
Organism: Homo sapiens
Source: HPA subcellular, main location

Members (2):
1. MROH2B, TOPAZ1